# L-Capreomycidine
KEGG compound C18472
Also called: (2S,3R)-Capreomycidine; (S)-2-Amino-2-[(R)-2-iminohexahydropyrimidin-4-yl]acetic acid

## Properties
* Formula: C6H12N4O2
* Exact mass: 172.0960
* Mol weight: 172.19

## Reactions
* beta-Hydroxyarginine <=> L-Capreomycidine + H2O (R09364, EC 4.2.1.145)

## Pathways
* Biosynthesis of various antibiotics (map00998)
* Biosynthesis of secondary metabolites (map01110)

## Cross-references
* PubChem: 124489146
* ChEBI: 75851
* PDB-CCD: MYN[PDBj]
